# xylan 1,3-beta-xylosidase
EC 3.2.1.72
Class: Hydrolases > Glycosylases > Glycosidases, i.e. enzymes that hydrolyse O- and S-glycosyl compounds
Systematic name: 3-beta-D-xylan xylohydrolase
Also called: 1,3-beta-D-xylosidase; exo-1,3-beta-xylosidase; beta-1,3'-xylanase; exo-beta-1,3'-xylanase; 1,3-beta-D-xylan xylohydrolase

Reaction:
  Hydrolysis of successive xylose residues from the non-reducing termini of (1->3)-beta-D-xylans

History:
  EC 3.2.1.72 created 1972

References:
  Fukui S et al. beta-1,3'-Xylanase. J Gen Appl Microbiol 6:270-282 (1960)
